A KEGG ortholog group

Pathways:
  MAPK signaling pathway - fly (map04013)

This ortholog is protein spitz.
KEGG ortholog K20229
Symbol: SPI

Genes in model organisms:
  Drosophila melanogaster (fruit fly): spi

Cross-references:
  GO: 0005154

References:
  Rutledge BJ et al. The Drosophila spitz gene encodes a putative EGF-like growth factor involved in dorsal-ventral axis formation and neurogenesis. Genes Dev 6:1503-17 (1992) PMID:1644292
  Freeman M. The spitz gene is required for photoreceptor determination in the Drosophila eye where it interacts with the EGF receptor. Mech Dev 48:25-33 (1994) PMID:7833286
